FOXN2 (Homo sapiens): relations recorded in Comparative Toxicogenomics Database
Pathway Commons computed the links between genes from records about chemicals. Many just mean that two genes share a chemical or a treatment in the cited papers.

FOXN2 has its expression controlled by INS [PMID 28628672].
FOXN2 has its state changed by AQP7 [PMID 11972053, 32406909]; AQP9 [PMID 11972053, 19341753, 32406909]; AS3MT [PMID 28537708, 32406909]; CTSL [PMID 23968587, 32406909]; GSTO1 [PMID 16930657, 32406909]; PNP [PMID 12928150, 19248796, 32406909]; SLCO1B1 [PMID 16479312, 32406909].
FOXN2 is affected by 2-methylcholine [PMID 21179406]; 2-palmitoylglycerol [PMID 37199045]; 3-isobutyl-1-methyl-7H-xanthine [PMID 28628672]; Lactic Acid [PMID 30851411]; Zinc deficiency [PMID 18593933]; aristolochic acid A [PMID 33212167]; arsenite(3-) [PMID 32406909]; benzo[a]pyrene [PMID 27901495]; bisphenol F [PMID 28628672]; carcinogenic agent [PMID 22269147]; copper(II) sulfate [PMID 19549813]; cyclosporin A [PMID 25562108]; dexamethasone [PMID 28628672]; doxorubicin [PMID 29803840]; indometacin [PMID 28628672]; mutagen [PMID 22269147]; perfluorooctane-1-sulfonic acid [PMID 27153767]; sunitinib [PMID 31533062]; valproic acid [PMID 23179753, 27188386].
FOXN2 is in a complex with G3BP1.